Telo2: innate immunity interactions
Curated in InnateDB. Organism: Mus musculus.

- Telo2 interacts with Atm (physical association). anti tag coimmunoprecipitation, embryonic fibroblast cell line, PMID 18160036; affinity chromatography technology, PMID 18160036
- Telo2 physically interacts with Mtor (physical interaction). anti tag coimmunoprecipitation, embryonic fibroblast cell line, PMID 18160036